Pathway figure: Cigarette smoking enhances the metabolic activation of the polycyclic aromatic hydrocarbon phenanthrene in humans
Paper: Cigarette smoking enhances the metabolic activation of the polycyclic aromatic hydrocarbon phenanthrene in humans. Kai Luo, et al. Carcinogenesis. 2021 Apr;42(4):570-577. PMC8086767, F1
Candidate Homo sapiens genes, from OCR of the figure and alias matching: CYP2B6, PHB2, SIL1, TPT1, H3P1, TRA-TGC7-1

Caption: Metabolism pathways of BaP and Phe to epoxides (BaP-7,8-epoxide and Phe-1,2-epoxide), dihydrodiols (7,8-BaPD and 1,2-PheD), diol epoxides (BPDE and PheDE), tetraols (trans,anti-BaPT and trans,anti-PheT), phenols (3-OHBaP and 3-OHPhe), catechols (7,8-BaPC and 1,2-PheC) and quinones (7,8-BaPQ and 1,2-PheQ). The major pathway of metabolic activation proceeds through the epoxides to the diols to the diol epoxides and is measured as 1,2-PheD and trans,anti-PheT while detoxification is measured as 3-OHPhe.
